protein OPY2
KEGG ortholog K19850
Symbol: OPY2

## Pathways
  MAPK signaling pathway - yeast (map04011)

## Genes in model organisms
  Saccharomyces cerevisiae (budding yeast): OPY2

## References
  Wu C et al. Adaptor protein Ste50p links the Ste11p MEKK to the HOG pathway through plasma membrane association. Genes Dev 20:734-46 (2006) PMID:16543225
  Ekiel I et al. Binding the atypical RA domain of Ste50p to the unfolded Opy2p cytoplasmic tail is essential for the high-osmolarity glycerol pathway. Mol Biol Cell 20:5117-26 (2009) PMID:19846660
